Predicted biosynthetic pathway of DCS in S
Molecular Cloning and Heterologous Expression of a Biosynthetic Gene Cluster for the Antitubercular Agent d-Cycloserine Produced by Streptomyces lavendulae . Takanori Kumagai, et al. Antimicrob Agents Chemother. 2010 Mar;54(3):1132-1139. PMC2825969, F4

Predicted biosynthetic pathway of DCS in S. lavendulae ATCC 11924.
